Regulon: BioQ regulon
Species: Nocardia farcinica IFM 10152
Database: RegPrecise 3
Biological process: Biotin biosynthesis
Effector: Biotin
Regulator family: TetR
Regulator locus tag: nfa18310
Regulog: BioQ - Nocardiaceae
Regulator type: Transcription factor
Regulation mode: repressor
Size: 5 genes in 4 operons
Method: comparative genomics reconstruction; positions are relative to the first gene's start codon

Regulated operons:
- bioQ. Site: CTTGAACGGTGTTCAGG at -65 (score 5.8). Genes: bioQ (nfa18310): Biotin repressor, TetR family.
- bioA. Site: CTTGAACACTGTTCAAG at -60 (score 6.3). Genes: bioA (nfa18180): Adenosylmethionine-8-amino-7-oxononanoate aminotransferase (EC 2.6.1.62).
- bioB. Site: CCTGAACACCGTTCAAG at -85 (score 6). Genes: bioB (nfa18320): Biotin synthase (EC 2.8.1.6).
- bioF-bioD. Site: CCTGAACGGTGTTCAAG at -31 (score 5.9). Genes: bioF (nfa18190): 8-amino-7-oxononanoate synthase (EC 2.3.1.47); bioD (nfa18200): Dethiobiotin synthetase (EC 6.3.3.3).
